iEcDH1_1363: Glycerophospholipid metabolism (part 2 of 2)
Organism: Escherichia coli DH1
248 reactions and 26 genes.
The model file names no subsystems; reactions are grouped by the subsystem or pathway that their identifiers have in BiGG, VMH, KEGG or MetaCyc, so a group may be only a fragment of its pathway.

- 2-Acyl-sn-glycero-3-phosphoglycerol (n-C18:1) + ATP + Octadecenoate (n-C18:1) => AMP + Phosphatidylglycerol (dioctadec-11-enoyl, n-C18:1) + Diphosphate in the cytosol. 2-acyl-glycerophospho-glycerol acyltransferase (n-C18:1), encoded by EcDH1_0854.
- Applipoprotein + Phosphatidylethanolamine (dihexadecanoyl, n-C16:0) => 2-Acyl-sn-glycero-3-phosphoethanolamine (n-C16:0) + Lipoprotein in the periplasm. Apolipoprotein N-acyltransferase (phosphatidylethanolamine, periplasm), encoded by EcDH1_2969 and EcDH1_1965.
- Acetol cytosol + H+ + NADH => (R)-Propane-1,2-diol + NAD+ in the cytosol. Aldose reductase (acetol), encoded by EcDH1_4040.
- Sn-Glycero-3-phosphocholine + H2O => Choline + Glycerol 3-phosphate + H+ in the cytosol. Glycerophosphodiester phosphodiesterase (Glycerophosphocholine) (EC 3.1.4.46, 3.1.4.2), encoded by EcDH1_0266.
- Sn-Glycero-3-phosphocholine + H2O => Choline + Glycerol 3-phosphate + H+ in the periplasm. Glycerophosphodiester phosphodiesterase (Glycerophosphocholine) (EC 3.1.4.46, 3.1.4.2), encoded by EcDH1_1420.
- Glycerophosphoserine + H2O => Glycerol 3-phosphate + H+ + L-Serine in the cytosol. Glycerophosphodiester phosphodiesterase (Glycerophosphoserine) (EC 3.1.4.46), encoded by EcDH1_0266.
- Glycerophosphoserine + H2O => Glycerol 3-phosphate + H+ + L-Serine in the periplasm. Glycerophosphodiester phosphodiesterase (Glycerophosphoserine) (EC 3.1.4.46), encoded by EcDH1_1420.
- Sn-Glycero-3-phospho-1-inositol + H2O => Glycerol 3-phosphate + H+ + Myo-Inositol in the cytosol. Glycerophosphodiester phosphodiesterase (Glycerophosphoinositol) (EC 3.1.4.44), encoded by EcDH1_0266.
- Sn-Glycero-3-phospho-1-inositol + H2O => Glycerol 3-phosphate + H+ + Myo-Inositol in the periplasm. Glycerophosphodiester phosphodiesterase (Glycerophosphoinositol) (EC 3.1.4.44), encoded by EcDH1_1420.
- 2-dodecanoyl-sn-glycerol 3-phosphate + H2O => Dodecanoate (n-C12:0) + Glycerol 3-phosphate + 2 H+ in the cytosol. Lysophospholipase L2 (2-acylglycerophosphotidate, n-C12:0) (EC 3.1.1.5), encoded by EcDH1_4154.
- 2-tetradecanoyl-sn-glycerol 3-phosphate + H2O => Glycerol 3-phosphate + 2 H+ + Tetradecanoate (n-C14:0) in the cytosol. Lysophospholipase L2 (2-acylglycerophosphotidate, n-C14:0) (EC 3.1.1.5), encoded by EcDH1_4154.
- 2-tetradec-7-enoyl-sn-glycerol 3-phosphate + H2O => Glycerol 3-phosphate + 2 H+ + Tetradecenoate (n-C14:1) in the cytosol. Lysophospholipase L2 (2-acylglycerophosphotidate, n-C14:1) (EC 3.1.1.5), encoded by EcDH1_4154.
- 2-hexadecanoyl-sn-glycerol 3-phosphate + H2O => Glycerol 3-phosphate + 2 H+ + Hexadecanoate (n-C16:0) in the cytosol. Lysophospholipase L2 (2-acylglycerophosphotidate, n-C16:0) (EC 3.1.1.5), encoded by EcDH1_4154.
- 2-hexadec-9-enoyl-sn-glycerol 3-phosphate + H2O => Glycerol 3-phosphate + 2 H+ + Hexadecenoate (n-C16:1) in the cytosol. Lysophospholipase L2 (2-acylglycerophosphotidate, n-C16:1), encoded by EcDH1_4154.
- 2-octadecanoyl-sn-glycerol 3-phosphate + H2O => Glycerol 3-phosphate + 2 H+ + Octadecanoate (n-C18:0) in the cytosol. Lysophospholipase L2 (2-acylglycerophosphotidate, n-C18:0) (EC 3.1.1.5), encoded by EcDH1_4154.
- 2-octadec-11-enoyl-sn-glycerol 3-phosphate + H2O => Glycerol 3-phosphate + 2 H+ + Octadecenoate (n-C18:1) in the cytosol. Lysophospholipase L2 (2-acylglycerophosphotidate, n-C18:1), encoded by EcDH1_4154.
- 2-Acyl-sn-glycero-3-phosphoethanolamine (n-C12:0) + H2O => Dodecanoate (n-C12:0) + Sn-Glycero-3-phosphoethanolamine + H+ in the cytosol. Lysophospholipase L2 (2-acylglycerophosphoethanolamine, n-C12:0), encoded by EcDH1_4154.
- 2-Acyl-sn-glycero-3-phosphoethanolamine (n-C14:0) + H2O => Sn-Glycero-3-phosphoethanolamine + H+ + Tetradecanoate (n-C14:0) in the cytosol. Lysophospholipase L2 (2-acylglycerophosphoethanolamine, n-C14:0), encoded by EcDH1_4154.
- 2-Acyl-sn-glycero-3-phosphoethanolamine (n-C14:1) + H2O => Sn-Glycero-3-phosphoethanolamine + H+ + Tetradecenoate (n-C14:1) in the cytosol. Lysophospholipase L2 (2-acylglycerophosphoethanolamine, n-C14:1), encoded by EcDH1_4154.
- 2-Acyl-sn-glycero-3-phosphoethanolamine (n-C16:0) + H2O => Sn-Glycero-3-phosphoethanolamine + H+ + Hexadecanoate (n-C16:0) in the cytosol. Lysophospholipase L2 (2-acylglycerophosphoethanolamine, n-C16:0) (EC 3.1.1.5), encoded by EcDH1_4154.
- 2-Acyl-sn-glycero-3-phosphoethanolamine (n-C16:1) + H2O => Sn-Glycero-3-phosphoethanolamine + H+ + Hexadecenoate (n-C16:1) in the cytosol. Lysophospholipase L2 (2-acylglycerophosphoethanolamine, n-C16:1), encoded by EcDH1_4154.
- 2-Acyl-sn-glycero-3-phosphoethanolamine (n-C18:0) + H2O => Sn-Glycero-3-phosphoethanolamine + H+ + Octadecanoate (n-C18:0) in the cytosol. Lysophospholipase L2 (2-acylglycerophosphoethanolamine, n-C18:0) (EC 3.1.1.5), encoded by EcDH1_4154.
- 2-Acyl-sn-glycero-3-phosphoethanolamine (n-C18:1) + H2O => Sn-Glycero-3-phosphoethanolamine + H+ + Octadecenoate (n-C18:1) in the cytosol. Lysophospholipase L2 (2-acylglycerophosphoethanolamine, n-C18:1), encoded by EcDH1_4154.
- 2-Acyl-sn-glycero-3-phosphoglycerol (n-C12:0) + H2O => Dodecanoate (n-C12:0) + Glycerophosphoglycerol + H+ in the cytosol. Lysophospholipase L2 (2-acylglycerophosphoglycerol, n-C12:0), encoded by EcDH1_4154.
- 2-Acyl-sn-glycero-3-phosphoglycerol (n-C14:0) + H2O => Glycerophosphoglycerol + H+ + Tetradecanoate (n-C14:0) in the cytosol. Lysophospholipase L2 (2-acylglycerophosphoglycerol, n-C14:0), encoded by EcDH1_4154.
- 2-Acyl-sn-glycero-3-phosphoglycerol (n-C14:1) + H2O => Glycerophosphoglycerol + H+ + Tetradecenoate (n-C14:1) in the cytosol. Lysophospholipase L2 (2-acylglycerophosphoglycerol, n-C14:1), encoded by EcDH1_4154.
- 2-Acyl-sn-glycero-3-phosphoglycerol (n-C16:0) + H2O => Glycerophosphoglycerol + H+ + Hexadecanoate (n-C16:0) in the cytosol. Lysophospholipase L2 (2-acylglycerophosphoglycerol, n-C16:0), encoded by EcDH1_4154.
- 2-Acyl-sn-glycero-3-phosphoglycerol (n-C16:1) + H2O => Glycerophosphoglycerol + H+ + Hexadecenoate (n-C16:1) in the cytosol. Lysophospholipase L2 (2-acylglycerophosphoglycerol, n-C16:1), encoded by EcDH1_4154.
- 2-Acyl-sn-glycero-3-phosphoglycerol (n-C18:0) + H2O => Glycerophosphoglycerol + H+ + Octadecanoate (n-C18:0) in the cytosol. Lysophospholipase L2 (2-acylglycerophosphoglycerol, n-C18:0), encoded by EcDH1_4154.
- 2-Acyl-sn-glycero-3-phosphoglycerol (n-C18:1) + H2O => Glycerophosphoglycerol + H+ + Octadecenoate (n-C18:1) in the cytosol. Lysophospholipase L2 (2-acylglycerophosphoglycerol, n-C18:1), encoded by EcDH1_4154.
- H2O + Phosphatidylglycerophosphate (didodecanoyl, n-C12:0) => Phosphatidylglycerol (didodecanoyl, n-C12:0) + Phosphate in the periplasm. Phosphatidylglycerol phosphate phosphatase (periplasm, n-C14:0) (EC 3.1.3.27), encoded by EcDH1_3191 or EcDH1_2369.
- 2 Phosphatidylglycerol (didodecanoyl, n-C12:0) <=> Cardiolipin (tetradodecanoyl, n-C12:0) + Glycerol in the periplasm. Cardiolipin synthase (periplasmic, n-C12:0), encoded by EcDH1_2853 or EcDH1_2399.
- Cardiolipin (tetradodecanoyl, n-C12:0) + H2O => H+ + 1,2-didodecanoyl-sn-glycerol 3-phosphate + Phosphatidylglycerol (didodecanoyl, n-C12:0) in the periplasm. Cardiolipin hydrolase (periplasm, n-C12:0), no gene assigned.
- H2O + 1,2-didodecanoyl-sn-glycerol 3-phosphate => 1,2-Diacyl-sn-glycerol (didodecanoyl, n-C12:0) + Phosphate in the periplasm. Phosphatidate phosphatase (periplasmic, n-C12:0), encoded by EcDH1_2369.
- H2O + 1,2-didodecanoyl-sn-glycerol 3-phosphate => 2-dodecanoyl-sn-glycerol 3-phosphate + Dodecanoate (n-C12:0) in the periplasm. Phospholipase A1 (phosphatidate, n-C12:0) (periplasm) (EC 3.1.1.32), encoded by EcDH1_4158.
- H2O + 1,2-didodecanoyl-sn-glycerol 3-phosphate => 1-dodecanoyl-sn-glycerol 3-phosphate + Dodecanoate (n-C12:0) + H+ in the periplasm. Phospholipase A2 (phosphatidate, n-C12:0) (periplasm) (EC 3.1.1.4), encoded by EcDH1_4158.
- 1-dodecanoyl-sn-glycerol 3-phosphate + H2O => Dodecanoate (n-C12:0) + Glycerol 3-phosphate + H+ in the periplasm. Lysophospholipase L1 (2-acylglycerophosphotidate, n-C12:0) (periplasm) (EC 3.1.1.5), encoded by EcDH1_3116.
- H2O + Phosphatidylglycerol (didodecanoyl, n-C12:0) => 1-Acyl-sn-glycero-3-phosphoglycerol (n-C12:0) + Dodecanoate (n-C12:0) + H+ in the periplasm. Phospholipase A2 (phosphatidylglycerol, n-C12:0) (periplasm), encoded by EcDH1_4158.
- 1-Acyl-sn-glycero-3-phosphoglycerol (n-C12:0) + H2O => Dodecanoate (n-C12:0) + Glycerophosphoglycerol + H+ in the periplasm. Lysophospholipase L1 (2-acylglycerophosphoglycerol, n-C12:0) (periplasm), encoded by EcDH1_3116.
- Glycerophosphoglycerol + H2O => Glycerol 3-phosphate + Glycerol + H+ in the periplasm. Glycerophosphodiester phosphodiesterase (Glycerophosphoglycerol) (EC 3.1.4.46), encoded by EcDH1_1420.
- 2 Phosphatidylglycerol (ditetradecanoyl, n-C14:0) <=> Cardiolipin (tetratetradecanoyl, n-C14:0) + Glycerol in the periplasm. Cardiolipin synthase (periplasmic, n-C14:0), encoded by EcDH1_2399 or EcDH1_2853.
- Cardiolipin (tetratetradecanoyl, n-C14:0) + H2O => H+ + 1,2-ditetradecanoyl-sn-glycerol 3-phosphate + Phosphatidylglycerol (ditetradecanoyl, n-C14:0) in the periplasm. Cardiolipin hydrolase (periplasm, n-C14:0), no gene assigned.
- H2O + 1,2-ditetradecanoyl-sn-glycerol 3-phosphate => 1,2-Diacyl-sn-glycerol (ditetradecanoyl, n-C14:0) + Phosphate in the periplasm. Phosphatidate phosphatase (periplasmic, n-C14:0), encoded by EcDH1_2369.
- H2O + 1,2-ditetradecanoyl-sn-glycerol 3-phosphate => 2-tetradecanoyl-sn-glycerol 3-phosphate + Tetradecanoate (n-C14:0) in the periplasm. Phospholipase A1 (phosphatidate, n-C14:0) (periplasm) (EC 3.1.1.32), encoded by EcDH1_4158.
- H2O + 1,2-ditetradecanoyl-sn-glycerol 3-phosphate => 1-tetradecanoyl-sn-glycerol 3-phosphate + H+ + Tetradecanoate (n-C14:0) in the periplasm. Phospholipase A2 (phosphatidate, n-C14:0) (periplasm) (EC 3.1.1.4), encoded by EcDH1_4158.
- 1-tetradecanoyl-sn-glycerol 3-phosphate + H2O => Glycerol 3-phosphate + H+ + Tetradecanoate (n-C14:0) in the periplasm. Lysophospholipase L1 (2-acylglycerophosphotidate, n-C14:0) (periplasm) (EC 3.1.1.5), encoded by EcDH1_3116.
- H2O + Phosphatidylglycerol (ditetradecanoyl, n-C14:0) => 1-Acyl-sn-glycero-3-phosphoglycerol (n-C14:0) + H+ + Tetradecanoate (n-C14:0) in the periplasm. Phospholipase A2 (phosphatidylglycerol, n-C14:0) (periplasm), encoded by EcDH1_4158.
- 1-Acyl-sn-glycero-3-phosphoglycerol (n-C14:0) + H2O => Glycerophosphoglycerol + H+ + Tetradecanoate (n-C14:0) in the periplasm. Lysophospholipase L1 (2-acylglycerophosphoglycerol, n-C14:0) (periplasm), encoded by EcDH1_3116.
- H2O + Phosphatidylglycerol (ditetradecanoyl, n-C14:0) => 2-Acyl-sn-glycero-3-phosphoglycerol (n-C14:0) + H+ + Tetradecanoate (n-C14:0) in the periplasm. Phospholipase A1 (phosphatidylglycerol, n-C14:0) (periplasm), encoded by EcDH1_4158.
- 2 Phosphatidylglycerol (ditetradec-7-enoyl, n-C14:1) <=> Cardiolipin (tetratetradec-7-enoyl, n-C14:1) + Glycerol in the periplasm. Cardiolipin synthase (periplasmic, n-C14:1), encoded by EcDH1_2853 or EcDH1_2399.
- Cardiolipin (tetratetradec-7-enoyl, n-C14:1) + H2O => H+ + 1,2-ditetradec-7-enoyl-sn-glycerol 3-phosphate + Phosphatidylglycerol (ditetradec-7-enoyl, n-C14:1) in the periplasm. Cardiolipin hydrolase (periplasm, n-C14:1), no gene assigned.
- H2O + 1,2-ditetradec-7-enoyl-sn-glycerol 3-phosphate => 1,2-Diacyl-sn-glycerol (ditetradec-7-enoyl, n-C14:1) + Phosphate in the periplasm. Phosphatidate phosphatase (periplasmic, n-C14:1), encoded by EcDH1_2369.
- H2O + 1,2-ditetradec-7-enoyl-sn-glycerol 3-phosphate => 2-tetradec-7-enoyl-sn-glycerol 3-phosphate + Tetradecenoate (n-C14:1) in the periplasm. Phospholipase A1 (phosphatidate, n-C14:1) (periplasm) (EC 3.1.1.32), encoded by EcDH1_4158.
- H2O + 1,2-ditetradec-7-enoyl-sn-glycerol 3-phosphate => 1-tetradec-7-enoyl-sn-glycerol 3-phosphate + H+ + Tetradecenoate (n-C14:1) in the periplasm. Phospholipase A2 (phosphatidate, n-C14:1) (periplasm) (EC 3.1.1.4), encoded by EcDH1_4158.
- 1-tetradec-7-enoyl-sn-glycerol 3-phosphate + H2O => Glycerol 3-phosphate + H+ + Tetradecenoate (n-C14:1) in the periplasm. Lysophospholipase L1 (2-acylglycerophosphotidate, n-C14:1) (periplasm) (EC 3.1.1.5), encoded by EcDH1_3116.
- H2O + Phosphatidylglycerol (ditetradec-7-enoyl, n-C14:1) => 1-Acyl-sn-glycero-3-phosphoglycerol (n-C14:1) + H+ + Tetradecenoate (n-C14:1) in the periplasm. Phospholipase A2 (phosphatidylglycerol, n-C14:1) (periplasm), encoded by EcDH1_4158.
- 1-Acyl-sn-glycero-3-phosphoglycerol (n-C14:1) + H2O => Glycerophosphoglycerol + H+ + Tetradecenoate (n-C14:1) in the periplasm. Lysophospholipase L1 (2-acylglycerophosphoglycerol, n-C14:1) (periplasm), encoded by EcDH1_3116.
- H2O + Phosphatidylglycerol (ditetradec-7-enoyl, n-C14:1) => 2-Acyl-sn-glycero-3-phosphoglycerol (n-C14:1) + H+ + Tetradecenoate (n-C14:1) in the periplasm. Phospholipase A1 (phosphatidylglycerol, n-C14:1) (periplasm), encoded by EcDH1_4158.
- 2 Phosphatidylglycerol (dihexadecanoyl, n-C16:0) <=> Cardiolipin (tetrahexadecanoyl, n-C16:0) + Glycerol in the periplasm. Cardiolipin synthase (periplasmic, n-C16:0), encoded by EcDH1_2853 or EcDH1_2399.
- Cardiolipin (tetrahexadecanoyl, n-C16:0) + H2O => H+ + 1,2-dihexadecanoyl-sn-glycerol 3-phosphate + Phosphatidylglycerol (dihexadecanoyl, n-C16:0) in the periplasm. Cardiolipin hydrolase (periplasm, n-C16:0), no gene assigned.
- H2O + 1,2-dihexadecanoyl-sn-glycerol 3-phosphate => 1,2-Diacyl-sn-glycerol (dihexadecanoyl, n-C16:0) + Phosphate in the periplasm. Phosphatidate phosphatase (periplasmic, n-C16:0) (EC 3.1.3.4), encoded by EcDH1_2369.
- H2O + 1,2-dihexadecanoyl-sn-glycerol 3-phosphate => 2-hexadecanoyl-sn-glycerol 3-phosphate + Hexadecanoate (n-C16:0) in the periplasm. Phospholipase A1 (phosphatidate, n-C16:0) (periplasm) (EC 3.1.1.32), encoded by EcDH1_4158.
- H2O + 1,2-dihexadecanoyl-sn-glycerol 3-phosphate => 1-hexadecanoyl-sn-glycerol 3-phosphate + H+ + Hexadecanoate (n-C16:0) in the periplasm. Phospholipase A2 (phosphatidate, n-C16:0) (periplasm) (EC 3.1.1.4), encoded by EcDH1_4158.
- 1-hexadecanoyl-sn-glycerol 3-phosphate + H2O => Glycerol 3-phosphate + H+ + Hexadecanoate (n-C16:0) in the periplasm. Lysophospholipase L1 (2-acylglycerophosphotidate, n-C16:0) (periplasm) (EC 3.1.1.5), encoded by EcDH1_3116.
- Applipoprotein + Phosphatidylglycerol (dihexadecanoyl, n-C16:0) => 2-Acyl-sn-glycero-3-phosphoglycerol (n-C16:0) + Lipoprotein in the periplasm. Apolipoprotein N-acyltransferase (phosphatidylglycerol, periplasm), encoded by EcDH1_2969 and EcDH1_1965.
- H2O + Phosphatidylglycerol (dihexadecanoyl, n-C16:0) => 1-Acyl-sn-glycero-3-phosphoglycerol (n-C16:0) + H+ + Hexadecanoate (n-C16:0) in the periplasm. Phospholipase A2 (phosphatidylglycerol, n-C16:0) (periplasm), encoded by EcDH1_4158.
- 1-Acyl-sn-glycero-3-phosphoglycerol (n-C16:0) + H2O => Glycerophosphoglycerol + H+ + Hexadecanoate (n-C16:0) in the periplasm. Lysophospholipase L1 (2-acylglycerophosphoglycerol, n-C16:0) (periplasm), encoded by EcDH1_3116.
- H2O + Phosphatidylglycerol (dihexadecanoyl, n-C16:0) => 2-Acyl-sn-glycero-3-phosphoglycerol (n-C16:0) + H+ + Hexadecanoate (n-C16:0) in the periplasm. Phospholipase A1 (phosphatidylglycerol, n-C16:0) (periplasm), encoded by EcDH1_4158.
- 2 Phosphatidylglycerol (dihexadec-9-enoyl, n-C16:1) <=> Cardiolipin (tetrahexadec-9-enoyl, n-C16:1) + Glycerol in the periplasm. Cardiolipin synthase (periplasmic, n-C16:1), encoded by EcDH1_2399 or EcDH1_2853.
- Cardiolipin (tetrahexadec-9-enoyl, n-C16:1) + H2O => H+ + 1,2-dihexadec-9-enoyl-sn-glycerol 3-phosphate + Phosphatidylglycerol (dihexadec-9-enoyl, n-C16:1) in the periplasm. Cardiolipin hydrolase (periplasm, n-C16:1), no gene assigned.
- H2O + 1,2-dihexadec-9-enoyl-sn-glycerol 3-phosphate => 1,2-Diacyl-sn-glycerol (dihexadec-9-enoyl, n-C16:1) + Phosphate in the periplasm. Phosphatidate phosphatase (periplasmic, n-C16:1), encoded by EcDH1_2369.
- H2O + 1,2-dihexadec-9-enoyl-sn-glycerol 3-phosphate => 1-hexadec-9-enoyl-sn-glycerol 3-phosphate + H+ + Hexadecenoate (n-C16:1) in the periplasm. Phospholipase A2 (phosphatidate, n-C16:1) (periplasm), encoded by EcDH1_4158.
- 1-hexadec-9-enoyl-sn-glycerol 3-phosphate + H2O => Glycerol 3-phosphate + H+ + Hexadecenoate (n-C16:1) in the periplasm. Lysophospholipase L1 (2-acylglycerophosphotidate, n-C16:1) (periplasm), encoded by EcDH1_3116.
- H2O + 1,2-dihexadec-9-enoyl-sn-glycerol 3-phosphate => 2-hexadec-9-enoyl-sn-glycerol 3-phosphate + Hexadecenoate (n-C16:1) in the periplasm. Phospholipase A1 (phosphatidate, n-C16:1) (periplasm), encoded by EcDH1_4158.
- H2O + Phosphatidylglycerol (dihexadec-9-enoyl, n-C16:1) => 1-Acyl-sn-glycero-3-phosphoglycerol (n-C16:1) + H+ + Hexadecenoate (n-C16:1) in the periplasm. Phospholipase A2 (phosphatidylglycerol, n-C16:1) (periplasm), encoded by EcDH1_4158.
- 1-Acyl-sn-glycero-3-phosphoglycerol (n-C16:1) + H2O => Glycerophosphoglycerol + H+ + Hexadecenoate (n-C16:1) in the periplasm. Lysophospholipase L1 (2-acylglycerophosphoglycerol, n-C16:1) (periplasm), encoded by EcDH1_3116.
- H2O + Phosphatidylglycerol (dihexadec-9-enoyl, n-C16:1) => 2-Acyl-sn-glycero-3-phosphoglycerol (n-C16:1) + H+ + Hexadecenoate (n-C16:1) in the periplasm. Phospholipase A1 (phosphatidylglycerol, n-C16:1) (periplasm), encoded by EcDH1_4158.
- 2 Phosphatidylglycerol (dioctadecanoyl, n-C18:0) <=> Cardiolipin (tetraoctadecanoyl, n-C18:0) + Glycerol in the periplasm. Cardiolipin synthase (periplasmic, n-C18:0), encoded by EcDH1_2853 or EcDH1_2399.
- Cardiolipin (tetraoctadecanoyl, n-C18:0) + H2O => H+ + 1,2-dioctadecanoyl-sn-glycerol 3-phosphate + Phosphatidylglycerol (dioctadecanoyl, n-C18:0) in the periplasm. Cardiolipin hydrolase (periplasm, n-C18:0), no gene assigned.
- H2O + 1,2-dioctadecanoyl-sn-glycerol 3-phosphate => 1,2-Diacyl-sn-glycerol (dioctadecanoyl, n-C18:0) + Phosphate in the periplasm. Phosphatidate phosphatase (periplasmic, n-C18:0), encoded by EcDH1_2369.
- H2O + 1,2-dioctadecanoyl-sn-glycerol 3-phosphate => 1-octadecanoyl-sn-glycerol 3-phosphate + H+ + Octadecanoate (n-C18:0) in the periplasm. Phospholipase A2 (phosphatidate, n-C18:0) (periplasm) (EC 3.1.1.4), encoded by EcDH1_4158.
- 1-octadecanoyl-sn-glycerol 3-phosphate + H2O => Glycerol 3-phosphate + H+ + Octadecanoate (n-C18:0) in the periplasm. Lysophospholipase L1 (2-acylglycerophosphotidate, n-C18:0) (periplasm) (EC 3.1.1.5), encoded by EcDH1_3116.
- H2O + 1,2-dioctadecanoyl-sn-glycerol 3-phosphate => 2-octadecanoyl-sn-glycerol 3-phosphate + Octadecanoate (n-C18:0) in the periplasm. Phospholipase A1 (phosphatidate, n-C18:0) (periplasm) (EC 3.1.1.32), encoded by EcDH1_4158.
- H2O + Phosphatidylglycerol (dioctadecanoyl, n-C18:0) => 1-Acyl-sn-glycero-3-phosphoglycerol (n-C18:0) + H+ + Octadecanoate (n-C18:0) in the periplasm. Phospholipase A2 (phosphatidylglycerol, n-C18:0) (periplasm), encoded by EcDH1_4158.
- 1-Acyl-sn-glycero-3-phosphoglycerol (n-C18:0) + H2O => Glycerophosphoglycerol + H+ + Octadecanoate (n-C18:0) in the periplasm. Lysophospholipase L1 (2-acylglycerophosphoglycerol, n-C18:0) (periplasm), encoded by EcDH1_3116.
- H2O + Phosphatidylglycerol (dioctadecanoyl, n-C18:0) => 2-Acyl-sn-glycero-3-phosphoglycerol (n-C18:0) + H+ + Octadecanoate (n-C18:0) in the periplasm. Phospholipase A1 (phosphatidylglycerol, n-C18:0) (periplasm), encoded by EcDH1_4158.
- 2 Phosphatidylglycerol (dioctadec-11-enoyl, n-C18:1) <=> Cardiolipin (tetraoctadec-11-enoyl, n-C18:1) + Glycerol in the periplasm. Cardiolipin synthase (periplasmic, n-C18:1), encoded by EcDH1_2853 or EcDH1_2399.
- Cardiolipin (tetraoctadec-11-enoyl, n-C18:1) + H2O => H+ + 1,2-dioctadec-11-enoyl-sn-glycerol 3-phosphate + Phosphatidylglycerol (dioctadec-11-enoyl, n-C18:1) in the periplasm. Cardiolipin hydrolase (periplasm, n-C18:1), no gene assigned.
- H2O + 1,2-dioctadec-11-enoyl-sn-glycerol 3-phosphate => 1,2-Diacyl-sn-glycerol (dioctadec-11-enoyl, n-C18:1) + Phosphate in the periplasm. Phosphatidate phosphatase (periplasmic, n-C18:1), encoded by EcDH1_2369.
- H2O + 1,2-dioctadec-11-enoyl-sn-glycerol 3-phosphate => 1-octadec-11-enoyl-sn-glycerol 3-phosphate + H+ + Octadecenoate (n-C18:1) in the periplasm. Phospholipase A2 (phosphatidate, n-C18:1) (periplasm), encoded by EcDH1_4158.
- 1-octadec-11-enoyl-sn-glycerol 3-phosphate + H2O => Glycerol 3-phosphate + H+ + Octadecenoate (n-C18:1) in the periplasm. Lysophospholipase L1 (2-acylglycerophosphotidate, n-C18:1) (periplasm), encoded by EcDH1_3116.
- H2O + 1,2-dioctadec-11-enoyl-sn-glycerol 3-phosphate => 2-octadec-11-enoyl-sn-glycerol 3-phosphate + Octadecenoate (n-C18:1) in the periplasm. Phospholipase A1 (phosphatidate, n-C18:1) (periplasm), encoded by EcDH1_4158.
- H2O + Phosphatidylglycerol (dioctadec-11-enoyl, n-C18:1) => 1-Acyl-sn-glycero-3-phosphoglycerol (n-C18:1) + H+ + Octadecenoate (n-C18:1) in the periplasm. Phospholipase A2 (phosphatidylglycerol, n-C18:1) (periplasm), encoded by EcDH1_4158.
- 1-Acyl-sn-glycero-3-phosphoglycerol (n-C18:1) + H2O => Glycerophosphoglycerol + H+ + Octadecenoate (n-C18:1) in the periplasm. Lysophospholipase L1 (2-acylglycerophosphoglycerol, n-C18:1) (periplasm), encoded by EcDH1_3116.
- H2O + Phosphatidylglycerol (dioctadec-11-enoyl, n-C18:1) => 2-Acyl-sn-glycero-3-phosphoglycerol (n-C18:1) + H+ + Octadecenoate (n-C18:1) in the periplasm. Phospholipase A1 (phosphatidylglycerol, n-C18:1) (periplasm), encoded by EcDH1_4158.
- H2O + Phosphatidylglycerol (didodecanoyl, n-C12:0) => 2-Acyl-sn-glycero-3-phosphoglycerol (n-C12:0) + Dodecanoate (n-C12:0) + H+ in the periplasm. Phospholipase A1 (phosphatidylglycerol, n-C12:0) (periplasm), encoded by EcDH1_4158.
- H2O + Phosphatidylglycerophosphate (ditetradecanoyl, n-C14:0) => Phosphatidylglycerol (ditetradecanoyl, n-C14:0) + Phosphate in the periplasm. Phosphatidylglycerol phosphate phosphatase (periplasm, n-C14:0), encoded by EcDH1_3191 or EcDH1_2369.
- H2O + Phosphatidylglycerophosphate (ditetradec-7-enoyl, n-C14:1) => Phosphatidylglycerol (ditetradec-7-enoyl, n-C14:1) + Phosphate in the periplasm. Phosphatidylglycerol phosphate phosphatase (periplasm, n-C14:1), encoded by EcDH1_3191 or EcDH1_2369.
- H2O + Phosphatidylglycerophosphate (dihexadecanoyl, n-C16:0) => Phosphatidylglycerol (dihexadecanoyl, n-C16:0) + Phosphate in the periplasm. Phosphatidylglycerol phosphate phosphatase (periplasm, n-C16:0) (EC 3.1.3.27), encoded by EcDH1_3191 or EcDH1_2369.
- H2O + Phosphatidylglycerophosphate (dihexadec-9-enoyl, n-C16:1) => Phosphatidylglycerol (dihexadec-9-enoyl, n-C16:1) + Phosphate in the periplasm. Phosphatidylglycerol phosphate phosphatase (periplasm, n-C16:1) (EC 3.1.3.27), encoded by EcDH1_3191 or EcDH1_2369.
- H2O + Phosphatidylglycerophosphate (dioctadecanoyl, n-C18:0) => Phosphatidylglycerol (dioctadecanoyl, n-C18:0) + Phosphate in the periplasm. Phosphatidylglycerol phosphate phosphatase (periplasm, n-C18:0) (EC 3.1.3.27), encoded by EcDH1_3191 or EcDH1_2369.
- H2O + Phosphatidylglycerophosphate (dioctadec-11-enoyl, n-C18:1) => Phosphatidylglycerol (dioctadec-11-enoyl, n-C18:1) + Phosphate in the periplasm. Phosphatidylglycerol phosphate phosphatase (periplasm, n-C18:1) (EC 3.1.3.27), encoded by EcDH1_3191 or EcDH1_2369.
- H2O + Phosphatidylethanolamine (didodecanoyl, n-C12:0) => 1-Acyl-sn-glycero-3-phosphoethanolamine (n-C12:0) + Dodecanoate (n-C12:0) + H+ in the periplasm. Phospholipase A2 (phosphatidylethanolamine, n-C12:0) (periplasm), encoded by EcDH1_4158.
- 1-Acyl-sn-glycero-3-phosphoethanolamine (n-C12:0) + H2O => Dodecanoate (n-C12:0) + Sn-Glycero-3-phosphoethanolamine + H+ in the periplasm. Lysophospholipase L1 (2-acylglycerophosphoethanolamine, n-C12:0) (periplasm), encoded by EcDH1_3116.
- Sn-Glycero-3-phosphoethanolamine + H2O => Ethanolamine + Glycerol 3-phosphate + H+ in the periplasm. Glycerophosphodiester phosphodiesterase (Glycerophosphoethanolamine) (EC 3.1.4.46, 3.1.4.2), encoded by EcDH1_1420.
- H2O + Phosphatidylethanolamine (ditetradecanoyl, n-C14:0) => 1-Acyl-sn-glycero-3-phosphoethanolamine (n-C14:0) + H+ + Tetradecanoate (n-C14:0) in the periplasm. Phospholipase A2 (phosphatidylethanolamine, n-C14:0) (periplasm), encoded by EcDH1_4158.
- 1-Acyl-sn-glycero-3-phosphoethanolamine (n-C14:0) + H2O => Sn-Glycero-3-phosphoethanolamine + H+ + Tetradecanoate (n-C14:0) in the periplasm. Lysophospholipase L1 (2-acylglycerophosphoethanolamine, n-C14:0) (periplasm), encoded by EcDH1_3116.
- H2O + Phosphatidylethanolamine (ditetradec-7-enoyl, n-C14:1) => 1-Acyl-sn-glycero-3-phosphoethanolamine (n-C14:1) + H+ + Tetradecenoate (n-C14:1) in the periplasm. Phospholipase A2 (phosphatidylethanolamine, n-C14:1) (periplasm), encoded by EcDH1_4158.
- 1-Acyl-sn-glycero-3-phosphoethanolamine (n-C14:1) + H2O => Sn-Glycero-3-phosphoethanolamine + H+ + Tetradecenoate (n-C14:1) in the periplasm. Lysophospholipase L1 (2-acylglycerophosphoethanolamine, n-C14:1) (periplasm), encoded by EcDH1_3116.
- H2O + Phosphatidylethanolamine (dihexadecanoyl, n-C16:0) => 1-Acyl-sn-glycero-3-phosphoethanolamine (n-C16:0) + H+ + Hexadecanoate (n-C16:0) in the periplasm. Phospholipase A2 (phosphatidylethanolamine, n-C16:0) (periplasm), encoded by EcDH1_4158.
- 1-Acyl-sn-glycero-3-phosphoethanolamine (n-C16:0) + H2O => Sn-Glycero-3-phosphoethanolamine + H+ + Hexadecanoate (n-C16:0) in the periplasm. Lysophospholipase L1 (2-acylglycerophosphoethanolamine, n-C16:0) (periplasm), encoded by EcDH1_3116.
- H2O + Phosphatidylethanolamine (dihexadec-9enoyl, n-C16:1) => 1-Acyl-sn-glycero-3-phosphoethanolamine (n-C16:1) + H+ + Hexadecenoate (n-C16:1) in the periplasm. Phospholipase A2 (phosphatidylethanolamine, n-C16:1) (periplasm), encoded by EcDH1_4158.
- 1-Acyl-sn-glycero-3-phosphoethanolamine (n-C16:1) + H2O => Sn-Glycero-3-phosphoethanolamine + H+ + Hexadecenoate (n-C16:1) in the periplasm. Lysophospholipase L1 (2-acylglycerophosphoethanolamine, n-C16:1) (periplasm), encoded by EcDH1_3116.
- H2O + Phosphatidylethanolamine (dioctadecanoyl, n-C18:0) => 1-Acyl-sn-glycero-3-phosphoethanolamine (n-C18:0) + H+ + Octadecanoate (n-C18:0) in the periplasm. Phospholipase A2 (phosphatidylethanolamine, n-C18:0) (periplasm), encoded by EcDH1_4158.
- 1-Acyl-sn-glycero-3-phosphoethanolamine (n-C18:0) + H2O => Sn-Glycero-3-phosphoethanolamine + H+ + Octadecanoate (n-C18:0) in the periplasm. Lysophospholipase L1 (2-acylglycerophosphoethanolamine, n-C18:0) (periplasm), encoded by EcDH1_3116.
- H2O + Phosphatidylethanolamine (dioctadec-11-enoyl, n-C18:1) => 1-Acyl-sn-glycero-3-phosphoethanolamine (n-C18:1) + H+ + Octadecenoate (n-C18:1) in the periplasm. Phospholipase A2 (phosphatidylethanolamine, n-C18:1) (periplasm), encoded by EcDH1_4158.
- 1-Acyl-sn-glycero-3-phosphoethanolamine (n-C18:1) + H2O => Sn-Glycero-3-phosphoethanolamine + H+ + Octadecenoate (n-C18:1) in the periplasm. Lysophospholipase L1 (2-acylglycerophosphoethanolamine, n-C18:1) (periplasm), encoded by EcDH1_3116.
- H2O + Phosphatidylethanolamine (didodecanoyl, n-C12:0) => 2-Acyl-sn-glycero-3-phosphoethanolamine (n-C12:0) + Dodecanoate (n-C12:0) + H+ in the periplasm. Phospholipase A1 (phosphatidylethanolamine, n-C12:0) (periplasm), encoded by EcDH1_4158.
- H2O + Phosphatidylethanolamine (ditetradecanoyl, n-C14:0) => 2-Acyl-sn-glycero-3-phosphoethanolamine (n-C14:0) + H+ + Tetradecanoate (n-C14:0) in the periplasm. Phospholipase A1 (phosphatidylethanolamine, n-C14:0) (periplasm), encoded by EcDH1_4158.
- H2O + Phosphatidylethanolamine (ditetradec-7-enoyl, n-C14:1) => 2-Acyl-sn-glycero-3-phosphoethanolamine (n-C14:1) + H+ + Tetradecenoate (n-C14:1) in the periplasm. Phospholipase A1 (phosphatidylethanolamine, n-C14:1) (periplasm), encoded by EcDH1_4158.
- H2O + Phosphatidylethanolamine (dihexadecanoyl, n-C16:0) => 2-Acyl-sn-glycero-3-phosphoethanolamine (n-C16:0) + H+ + Hexadecanoate (n-C16:0) in the periplasm. Phospholipase A1 (phosphatidylethanolamine, n-C16:0) (periplasm) (EC 3.1.1.32), encoded by EcDH1_4158.
- H2O + Phosphatidylethanolamine (dihexadec-9enoyl, n-C16:1) => 2-Acyl-sn-glycero-3-phosphoethanolamine (n-C16:1) + H+ + Hexadecenoate (n-C16:1) in the periplasm. Phospholipase A1 (phosphatidylethanolamine, n-C16:1) (periplasm), encoded by EcDH1_4158.
- H2O + Phosphatidylethanolamine (dioctadecanoyl, n-C18:0) => 2-Acyl-sn-glycero-3-phosphoethanolamine (n-C18:0) + H+ + Octadecanoate (n-C18:0) in the periplasm. Phospholipase A1 (phosphatidylethanolamine, n-C18:0) (periplasm) (EC 3.1.1.32), encoded by EcDH1_4158.
- H2O + Phosphatidylethanolamine (dioctadec-11-enoyl, n-C18:1) => 2-Acyl-sn-glycero-3-phosphoethanolamine (n-C18:1) + H+ + Octadecenoate (n-C18:1) in the periplasm. Phospholipase A1 (phosphatidylethanolamine, n-C18:1) (periplasm), encoded by EcDH1_4158.